Glycogen biosynthesis in Chlamydia trachomatis serovar D (strain ATCC VR-885 / DSM 19411 / UW-3/Cx)

Class: Glycan biosynthesis

Member: Glycogen synthase, gene glgA (CT_798), UniProt O84804, EC 2.4.1.21
  [(1->4)-alpha-D-glucosyl](n) + ADP-alpha-D-glucose = [(1->4)-alpha-D-glucosyl](n+1) + ADP + H(+) [RHEA:18189]
  Function: Synthesizes alpha-1,4-glucan chains using ADP-glucose.
  Evidence for the pathway: by sequence model
Member: 1,4-alpha-glucan branching enzyme GlgB, gene glgB (CT_866), UniProt O84874, EC 2.4.1.18
  Transfers a segment of a (1->4)-alpha-D-glucan chain to a primary hydroxy group in a similar glucan chain.
  Evidence for the pathway: by sequence model
